RHEA:34175: 4-hydroxycoumarin synthase

Enzyme classification: EC 2.3.1.208, 4-hydroxycoumarin synthase
Equation: 2-hydroxybenzoyl-CoA + malonyl-CoA = 4-hydroxycoumarin + CO2 + 2 CoA
Left side:
- 2-hydroxybenzoyl-CoA [2-hydroxybenzoyl-CoA(4−)]: CHEBI:67148; formula C28H36N7O18P3S, charge -4; SMILES CC(C)(COP(=O)([O-])OP(=O)([O-])OC[C@H]1O[C@@H](n2cnc3c(N)ncnc32)[C@H](O)[C@@H]1OP(=O)([O-])[O-])[C@@H](O)C(=O)NCCC(=O)NCCSC(=O)c1ccccc1O
- malonyl-CoA [malonyl-CoA(5−)]: CHEBI:57384; formula C24H33N7O19P3S, charge -5; SMILES CC(C)(COP(=O)([O-])OP(=O)([O-])OC[C@H]1O[C@@H](n2cnc3c(N)ncnc32)[C@H](O)[C@@H]1OP(=O)([O-])[O-])[C@@H](O)C(=O)NCCC(=O)NCCSC(=O)CC(=O)[O-]
Right side:
- 4-hydroxycoumarin [4-hydroxycoumarin(1−)]: CHEBI:77858; formula C9H5O3, charge -1; SMILES O=c1cc([O-])c2ccccc2o1
- CO2 [carbon dioxide]: CHEBI:16526; formula CO2, charge 0; SMILES O=C=O
- 2 x CoA [coenzyme A(4−)]: CHEBI:57287; formula C21H32N7O16P3S, charge -4; SMILES CC(C)(COP(=O)([O-])OP(=O)([O-])OC[C@H]1O[C@@H](n2cnc3c(N)ncnc32)[C@H](O)[C@@H]1OP(=O)([O-])[O-])[C@@H](O)C(=O)NCCC(=O)NCCS
Reaction SMILES (left to right): CC(C)(COP(=O)([O-])OP(=O)([O-])OC[C@H]1O[C@@H](N2C=NC3=C2N=CN=C3N)[C@H](O)[C@@H]1OP(=O)([O-])[O-])[C@@H](O)C(=O)NCCC(=O)NCCSC(=O)C1=CC=CC=C1O.CC(C)(COP(=O)([O-])OP(=O)([O-])OC[C@H]1O[C@@H](N2C=NC3=C2N=CN=C3N)[C@H](O)[C@@H]1OP(=O)([O-])[O-])[C@@H](O)C(=O)NCCC(=O)NCCSC(=O)CC(=O)[O-]>>O=C1C=C([O-])C2=C(/C=C\C=C/2)O1.O=C=O.CC(C)(COP(=O)([O-])OP(=O)([O-])OC[C@H]1O[C@@H](N2C=NC3=C2N=CN=C3N)[C@H](O)[C@@H]1OP(=O)([O-])[O-])[C@@H](O)C(=O)NCCC(=O)NCCS.CC(C)(COP(=O)([O-])OP(=O)([O-])OC[C@H]1O[C@@H](N2C=NC3=C2N=CN=C3N)[C@H](O)[C@@H]1OP(=O)([O-])[O-])[C@@H](O)C(=O)NCCC(=O)NCCS
Status: approved, chemically balanced.
Cross-references: MetaCyc RXN-11171; KEGG R10173

Enzymes curated in Swiss-Prot (2 proteins, 1 organisms):
- Sorbus aucuparia (European mountain ash) (Rowan): BIS2, 4-hydroxycoumarin synthase 1 (D2DRC4); BIS3, 4-hydroxycoumarin synthase 2 (D2DRC5)

Literature: PMID:19757094
